Ethinyl Estradiol
Poeciliopsis lucida, Comparative Toxicogenomics Database, MeSH D004997

Ethinyl Estradiol results in decreased activity of protein:
- CYP1A (PMID 23064032)

Ethinyl Estradiol results in increased activity of protein:
- CYP1A (PMID 23064032)
